EMG1 (EMG1 nucleolar protein homolog (S. cerevisiae))
Signalling relations curated in SPIKE. Organism: Homo sapiens.

- Upstream: MYC activates (+) EMG1 by transcription regulation. MYC putative target genes [Zeller 2006, PMID 17093053]
- Interacts with: SLC25A38 (Y2H) [PMID 16169070]; PSME1 (Y2H) [PMID 16169070, 17145710]; PSMB7 (Y2H) [PMID 16169070, 17145710]; HYAL3 (Y2H) [PMID 16169070]; KHDRBS1 (Y2H) [PMID 16169070, 17145710]; ANXA3 (Y2H) [PMID 16169070, 17145710]; HIVEP1 (Y2H) [PMID 16169070, 17145710]; DDX5 (Y2H) [PMID 16169070]; CTSE (Y2H) [PMID 16169070, 17145710]; NAA80 (Y2H) [PMID 16169070, 17145710]